Pathway figure: Hidden gems discovered in the regulation of natural genetic transformation in S
Paper: Hidden Gems in the Transcriptome Maps of Competent Streptococci. Roger Junges, et al. Front Mol Biosci. 2018;5:116. PMC6328492, Figure 1

Caption: Hidden gems discovered in the regulation of natural genetic transformation in S. mutans. Competence can be triggered in chemically defined medium (CDM) by XIP or in rich medium (e.g., TSB) by CSP (aka MIP). Gems illustrated in red indicate novel pathways or elements. In CDM, ComS is exported by PptAB and another unknown element (Chang and Federle, ), after which the mature XIP is internalized the via Opp (Gardan et al., ), then binds to ComR to activates sigX and a comS positive feedback loop (Mashburn-Warren et al., ; Khan et al., ; Fontaine et al., ). A “hidden gem” was revealed here as XrpA, an internal peptide to sigX that hinders competence by inhibiting the ComR-XIP complex to bind the promoter region of sigX (Kaspar et al., , ). Following, SigX, the master regulator of competence, activates transcription of late transformation genes involved in the DNA uptake machinery and also other genes such as lytF (Dufour and Levesque, ; Fontaine et al., ). Two new gems were found here as SigX recognizes SigX boxes upstream of ComED (Reck et al., ; aka BlpRH) and in the central part of SMU.60, upstream of ComR (Khan et al., ), and thus proximally regulates comED and comR. Recently, new evidence indicates that ComS can play a role as both an intercellular and an intracellular signal (Underhill et al., ). In rich medium, ComC (aka MIP) is exported by ComAB (aka NlmTE; Hui and Morrison, ; Hui et al., ; Hale et al., ) into 21-CSP, which is then cleaved by SepM (Hossain and Biswas, ) into its most active form 18-CSP (Petersen et al., ). Once it reaches the threshold, the mature pheromone activates ComD, a histidine kinase (HK) transmembrane receptor, which phosphorylates and, thus, activates the response regulator ComE (similarly as in S. pneumonia; Håvarstein et al., ; Pestova et al., ). Such activation up-regulates the early genes comABCDE, creating a positive feedback loop, and activates a variety of bacteriocin genes (Kreth et al., ). SigX can also be induced in this pathway through unknown mechanisms.
